Reaction: L-leucine + L-arginine + L-tryptophan = Leucyl-Tryptophanyl-Arginine + 2 H2O
Mass and charge balanced.
Compounds:
- L-leucine (MNXM1106761; chebi:57427), C6H13NO2, charge 0, SMILES CC(C)C[C@H]([NH3+])C(=O)[O-]
- L-arginine (MNXM739527; chebi:32682), C6H15N4O2, charge 1, SMILES NC(=[NH2+])NCCC[C@H]([NH3+])C(=O)[O-]
- L-tryptophan (MNXM741553; chebi:57912), C11H12N2O2, charge 0, SMILES [NH3+][C@@H](CC1=CNC2=C1C=CC=C2)C(=O)[O-]
- Leucyl-Tryptophanyl-Arginine (MNXM744771; biggM:leutrparg), C23H36N7O4, charge 1, SMILES CC(C)C[C@@H](N)C(=O)N[C@@H](CC1=CNC2=C1C=CC=C2)C(=O)N[C@H](CCCNC(N)=[NH2+])C(=O)O
- H2O (WATER; mnx:WATER), H2O, charge 0, SMILES [H]O[H]

The same reaction in each source database:
- BiGG: L-Arginine + L-Leucine + L-Tryptophan = 2 H2O H2O + Leucyl-Tryptophanyl-Arginine

Names: Metabolism (Formation/Degradation) of LeuTrpArg

Source identifiers: BiGG LEUTRPARGr
MetaNetX MNXR159176
